Organism: Homo sapiens (part 2 of 3)

Steps, following the curated links (steps without a link are placed after those that make their inputs), 48 in all:

17. TBK1/IKK epsilon complex interacts with MAVS bound TRAF3
TRAF3 binds both mitochondrial antiviral-signaling protein (MAVS, also known as IPS‑1) and downstream interferon regulatory factor 3/7 (IRF3/7) kinases TBK1 and IKK‑epsilon (IKKi, IKBKE) and thus serves as a critical link between RIG‑I (DDX58)/MDA5 (IFIH1) adaptors and downstream regulatory kinases important for interferon regulatory factor (IRF) activation (Oganesyan et al. 2006).
SIKE (Suppressor of IKK-epsilon) interacts with IKBKE and TBK1. SIKE is associated with TBK1 under physiological conditions and dissociated from TBK1 upon viral infection. Overexpression of SIKE disrupted the interactions of IKBKE or TBK1 with RIG‑I (DDX58).
SARS-CoV-1 M protein prevents the formation of the TRAF3:TANK:TBK1/IKBKE complex and thereby inhibits TBK1/IKBKE-dependent activation of IRF3/IRF7 transcription factors (Siu KL et al. 2009).
Inputs: viral dsRNA:IFIH1, viral dsRNA:K63polyUb-DDX58:MAVS:K63polyUb-TRAF3 [mitochondrial outer membrane] + TBK1/IKKi:SIKE1 [cytosol]
Outputs: SIKE1 [cytosol] + dsRNA:RIG-1/MDA5:IPS-1:Ub-TRAF3:TBK1/IKKi [mitochondrial outer membrane]
Negative regulators: M:TBK1 [endoplasmic reticulum-Golgi intermediate compartment membrane] (active unit: M(1-221))
Where:
  viral dsRNA:IFIH1, viral dsRNA:K63polyUb-DDX58:MAVS:K63polyUb-TRAF3 = complex of K63polyUb-TRAF3, viral dsRNA:IFIH1, viral dsRNA:K63polyUb-DDX58:MAVS
  K63polyUb-TRAF3: with ubiquitinylated lysine
  viral dsRNA:IFIH1, viral dsRNA:K63polyUb-DDX58:MAVS = complex of MAVS, dsRNA:RIG-I/MDA5
  dsRNA:RIG-I/MDA5 = any of viral dsRNA:IFIH1, 2xviral dsRNA:2xK63polyUb-DDX58:2xRNF135,TRIM25:2xATP
  viral dsRNA:IFIH1 = complex of IFIH1, MDA5 ligand
  MDA5 ligand = any of MV dsRNA intermediate form, FLUAV dsRNA Stranded, RSV dsRNA
  2xviral dsRNA:2xK63polyUb-DDX58:2xRNF135,TRIM25:2xATP = complex of 2 RNF135,TRIM25,TRIM4, 2 DDX58 ligand, 2 ATP, 2 Ub-RIG-I (RIGI)
  RNF135,TRIM25,TRIM4 = any of RNF135, TRIM25, TRIM4
  DDX58 ligand = any of FLUAV dsRNA Stranded, 5'-ppp poly-U/UC RNA variants, RV RNA
  Ub-RIG-I (RIGI): with ubiquitinylated lysine at 154, ubiquitinylated lysine at 164, ubiquitinylated lysine at 172
  TBK1/IKKi:SIKE1 = complex of SIKE1, TBK1, IKBKE
  TBK1, IKBKE = any of IKBKE, TBK1
  dsRNA:RIG-1/MDA5:IPS-1:Ub-TRAF3:TBK1/IKKi = complex of TBK1, IKBKE, viral dsRNA:IFIH1, viral dsRNA:K63polyUb-DDX58:MAVS:K63polyUb-TRAF3
  M:TBK1 = complex of TBK1, M(1-221)
References, PMID: 16281057, 16306936, 19380580
Follows, from another pathway: Recruitment of TRAF3 to MAVS
Leads on, in another pathway, to: Recruitment of IRF3,IRF7; TBK1 or IKBKE forms homodimers

18. SARS-CoV-2 N binds to TRIM25
Type I interferon (IFN-I) immune signaling is dampened in COVID-19, and SARS-CoV-2 nucleocapsid (N) protein produces this effect (Li et al, 2020). N co-localized and co-immunoprecipitated with TRIM25 (Gianni Gori Savellini et al. 2021; Oh & Shin 2021). Moreover, co-localization of RIG-I and TRIM25 was destroyed by co-expression of N protein. In summary, low-dose N protein suppressed IFN-I production via sequestering TRIM25 to inhibit RIG-I ubiquitination, while high-dose N protein promoted IFN-I signaling and inflammatory cytokine expression (Oh & Shin 2021; Zhao et al. 2021).
Inputs: TRIM25 + N dimer
Outputs: TRIM25:N
Compartment: cytosol
Where:
  N dimer = complex of 2 SUMO1-K62-ADPr-p-11S,2T-metR95,177-N {sumoylated lysine at 61, adenosine diphosphoribosyl (ADP-ribosyl) modified residue, O-phospho-L-serine at 188, O-phospho-L-serine at 206, O-phospho-L-serine at 176, O-phospho-L-serine at 180, O-phospho-L-serine at 184, O-phospho-L-serine at 194, O-phospho-L-threonine at 198, O-phospho-L-serine at 202, O-phospho-L-serine at 201, O-phospho-L-threonine at 205, O-phospho-L-serine at 23, O-phospho-L-serine at 79, O-phospho-L-serine at 183, omega-N-methyl-L-arginine at 95, omega-N-methyl-L-arginine at 177}
  TRIM25:N = complex of TRIM25, N dimer
References, PMID: 33801464, 34471099, 34452305, 32589897
Follows, from another pathway: Dimerisation of nucleoprotein

19. DDX58 is K63 polyubiquitinated
On viral infection antiviral innate immune response receptor RIG-I (RIG‑I, also known as probable ATP-dependent RNA helicase DDX58 or DEAD box protein 58) undergoes robust ubiquitination at its N-terminal Caspase activation and recruitment domain (CARD) region. E3 ubiquitin/ISG15 ligase TRIM25 (TRIM25), TRIM4, members of the tripartite motif (TRIM) protein family, and E3 ubiquitin-protein ligase RNF135 (RNF135, REUL) are the E3 ligases involved in K63-linked polyubiquitination (K63polyUb) of DDX58 (Gack MU 2007; Gao D et al. 2009; Oshiumi H et al. 2009; Yan J et al. 2014). TRIM25 contains a cluster of domains including a RING-finger domain, a B box/coiled-coil domain and a SPRY domain. The interaction is mediated by the SPRY domain of TRIM25 and the N-terminal CARDs of DDX58. The polyubiquitin chains added by TRIM25 are unanchored. The lysine-172 (K172) residue of DDX58 is critical for efficient TRIM25-mediated ubiquitination and for binding of Mitochondrial Antiviral-Signaling protein (MAVS, IPS-1), as well as the ability of DDX58 to induce antiviral signal transduction (Gack MU 2007). RNF135 associates with DDX58 through its PRY and SPRY domains. The K154, K164, and K172 residues of the DDX58 CARD domain are critical for efficient RNF135-mediated ubiquitination and for the ability of DDX58 to induce antiviral signal transduction. (Gao D et al. 2009). TRIM4 also interacts with the N-terminal CARDs of DDX58 and targets DDX58 at K154, K164, and K172 for K63-linked polyubiquitination (Yan J et al. 2014).
The severe acute respiratory syndrome coronavirus type 1 (SARS-CoV-1) nucleocapsid (N) protein was found to inhibit TRIM25-mediated DDX58 ubiquitination upon coexpression in HEK293T cells in a dose-dependent manner (Hu Y et al. 2017). Similar results were reported for the SARS-CoV-2 N protein (Gori Savellini G et al. 2021).
Inputs: 2 RNF135,TRIM25,TRIM4 + 2 K63polyUb + dsRNA bound to RIG-I
Outputs: 2xviral dsRNA:2xK63polyUb-DDX58:2xRNF135,TRIM25:2xATP
Compartment: cytosol
Catalyst: RNF135,TRIM25,TRIM4, ubiquitin-protein transferase activity (EC 6.3.2.19)
Negative regulators: TRIM25:N (active unit: N dimer)
Where:
  dsRNA bound to RIG-I = complex of 2 DDX58 (RIGI), 2 DDX58 ligand, 2 ATP
References, PMID: 17392790, 34452305, 24755855, 19017631, 19484123, 20403326, 28148787
Follows, from another pathway: dsRNA binds to RIG-I
Leads on, in another pathway, to: RIG-I/MDA5 interacts with IPS-1

20. SARS-CoV-2 9b binds TOMM70
The severe acute respiratory syndrome coronavirus type 2 (SARS-CoV-2) open reading frame 9b protein (ORF9b or 9b) is an accessory protein which is highly homologous to SARS-CoV-1 9b (Jiang HW et al. 2020; Gordon DE et al. 2020a). Both SARS-CoV-1 and SARS-CoV-2 9b proteins localize to the membrane of mitochondria to suppress host innate immunity (Shi CS et al. 2014; Jiang HW et al. 2020; Gordon DE et al. 2020a). Affinity purification using HEK 293T cells coupled with mass spectrometry (AP-MS) analysis identified direct interaction between the mitochondrial import receptor subunit TOM70 (TOMM70) protein and tagged 9b of SARS-CoV-1 and SARS-CoV-2 (Gordon DE et al. 2020a, b). Further, endogenous TOMM70 co-precipitated with Strep-tagged 9b from SARS-CoV-1 and SARS-CoV-2 expressed in both HEK293T and human lung epithelial A549 cells (Gordon DE et al. 2020a). Immunostaining of tagged SARS-CoV-1 9b and SARS-CoV-2 9b revealed that viral 9b co-localized with TOMM70 upon expression in HEK 293T cells or in a human epithelial cell line derived from cervical cancer (HeLa) (Jiang HW et al. 2020; Gordon DE et al. 2020a). Similar findings were observed in SARS-CoV-2-infected human colorectal adenocarcinoma (Caco-2) cells (Gordon DE et al. 2020a). These findings suggest that viral 9b and TOMM70 form a complex and this interaction is conserved between SARS-CoV-1 and SARS-CoV-2 (Jiang HW et al. 2020; Gordon DE et al. 2020a).
TOMM70 is a member of the TOM complex that transports cytosolic pre-proteins destined for the mitochondrial compartments (reviewed in Sokol AM et al. 2014; Kreimendahl S & Rassow J 2020). The C-terminal tetratricopeptide repeat (TPR) motifs in TOMM70 recognizes the internal mitochondrial targeting signals (MTSs) of mitochondrial protein precursors in the cytosol and mediates their translocation to the mitochondria (reviewed in Sokol AM et al. 2014; Kreimendahl S & Rassow J 2020). The molecular chaperone complexes of heat shock protein 90 kDa (HSP90) and HSP70 bind to the N-terminal TPR clamp domain of TOMM70 and thus facilitate delivery of precursor proteins to TOMM70 (Young JC et al. 2003; Zanphorlin LM et al. 2016). Further, TOMM70 is involved in the activation of antiviral immunity by interacting with the mitochondrial antiviral signaling protein (MAVS) (Liu XY et al. 2010). Association of TOMM70 with MAVS is thought to promote the recruitment and activation of TBK1 and IRF3 to MAVS upon viral infection (Liu XY et al. 2010). Cryo–electron microscopy (cryo-EM) structure of the TOMM70:SARS-CoV-2 9b complex suggests that viral 9b binds to the substrate recognition site of TOMM70 thus competing with substrate proteins involved in the induction of type I IFN synthesis (Jiang HW et al. 2020; Gordon DE et al. 2020a; reviewed in Kreimendahl S & Joachim Rassow J 2020). Structural and biochemical analysis revealed that Ser53 of the viral 9b protein and Glu477 of TOMM70 are crucial for the association of both proteins and recruitment of HSP90 (Gao X et al. 2021; Brandherm L et al. 2021). Circular dichroism experiments and differential scanning calorimetry showed that the 9b:TOMM70 complex is more thermally stable than free TOMM70 (Ayinde KS etal. 2022). Isothermal titration calorimetry (ITC) showed that a synthetic peptide harboring a central segment of 9b binds TOMM70 with nanomolar KD (Gao X et al. 2021). Further, the binding affinity between the C-terminal EEVD motif of HSP90 and the N-terminal TPR clamp domain TOMM70 was decreased when TOMM70 was associated with viral 9b (Gao X et al. 2021). These data suggest that SARS-CoV-2 9b (ORF9b) interaction with TOMM70 inhibits binding of HSP90 to TOMM70.
This Reactome event shows binding of SARS-CoV-2 9b to TOMM70.
Inputs: TOMM70 + 9b homodimer
Outputs: TOMM70:SARS-CoV-2 9b
Compartment: mitochondrial outer membrane
Negative regulators: p-S53-9b [cytosol]
Where:
  9b homodimer = complex of 2 9b
  TOMM70:SARS-CoV-2 9b = complex of TOMM70, 9b homodimer
  p-S53-9b: with O-phospho-L-serine at 53
References, PMID: 17520018, 33990585, 33019591, 35643212, 33060197, 12526792, 16843897, 32353859, 20628368, 19394665, 32728199, 27402847, 34502139
Follows, from another pathway: 9b homodimer localizes to the mitochondrial outer membrane

21. MAVS:TOMM70 recruits HSP90:TBK1:IRF3
Mitochondrial import receptor subunit TOM70 (TOMM70) recognizes mitochondrial protein precursors in the cytosol and mediates their translocation to the mitochondrial compartments (reviewed in Fan ACY & Young JC et al. 2011; Sokol AM et al. 2014; Kreimendahl S & Rassow J 2020). The molecular chaperone complexes of heat shock protein 90 kDa (HSP90) and HSP70 were shown to deliver precursor proteins to TOMM70 for subsequent import (Young JC et al. 2003; Zanphorlin LM et al. 2016). Mitochondrial import receptor subunit TOM20 (TOMM20) competes with HSC70 (HSPA8) and HSP90 for TOMM70 binding (Fan ACY et al. 2011).
During viral infection, cytosolic viral RNA triggers activation of mitochondrial antiviral-signaling protein (MAVS) and the formation of MAVS signalosome (Kawai T et al. 2005; Seth RB et al. 2005; Xu LG et al. 2005). MAVS localizes on the outer membrane of mitochondria through its C-terminal transmembrane (TM) domain. Activated MAVS recruits TANK-binding kinase 1 (TBK1) and interferon regulatory factor 3 (IRF3) to mitochondria leading to the activation of IRF3 and subsequent production of type I interferons. MAVS activates TBK1 in the TNF receptor-associated factors (TRAF)-dependent manner (Liu S et al. 2013; Fang R et al. 2017). Further, NF-kappa-B essential modulator (NEMO) links TBK1 to MAVS via TANK (Zhao T et al. 2007; Fang R et al. 2017).
Immunoprecipitation assays coupled to mass spectrometry analysis revealed that TOMM70 interacted with exogenously expressed MAVS in Sendai virus (SeV)-stimulated human embryonic kidney (HEK293) cells (Liu XY et al. 2010). The TM domains of both MAVS and TOMM70 were required for their interaction. In addition, TOMM70 interacted strongly with the C-terminal motif (EEVD) of HSP90 (Liu XY et al. 2010; Gava LM et al. 2011). TOMM70 also co-immunoprecipitated with TBK1 and IRF3 in HEK293 cells (Liu XY et al. 2010). Further, both TBK1 and IRF3 associated with HSP90, which facilitated signal transduction from TBK1 to IRF3 in SeV-infected HEK293 cells (Yang K et l. 2006). Moreover, SeV infection enhanced the interaction between IRF3 and apoptosis regulator BAX (BAX) in HEK293T cells (Wei B et al. 2015). In SeV-stimulated HEK293 cells, cytosolic BAX translocated to the mitochondrial outer membrane and induced apoptosis in the IRF3-dependent manner via the formation of the TOMM70:HSP90:IRF3:BAX protein complex (Wei B et al. 2015). Knockdown of HSP90 by small interfering RNA (siRNA) decreased the association of TOMM70 with TBK1 and IRF3 (Liu XY et al. 2010). Overexpression of TOMM70 enhanced mRNA levels of IRF3-responsive genes (including IFNB, IFIT1 and RANTES) in HEK293 cells during SeV infection or poly(I:C) stimulation, whereas knockdown of TOMM70 by siRNA showed an inhibitory effect. Similar results were obtained in murine bone marrow-derived macrophages (BMDM) and bone marrow-derived dendritic cells (BMDC) (Liu XY et al. 2010). Thus, the association of MAVS with TOMM70 is thought to potentiate the HSP90-mediated recruitment of TBK1and IRF3 to mitochondria during viral infection thereby inducing IRF3-mediated host antiviral responses.
SARS-CoV-2 9b interaction with TOMM70 inhibits binding of HSP90 to TOMM70 (Jiang HW et al. 2020).
Inputs: HSP90:TBK1:IRF3 [cytosol] + MAVS:TOMM70 [mitochondrial outer membrane]
Outputs: MAVS:TOMM70:HSP90:TBK1:IRF3 [mitochondrial outer membrane]
Negative regulators: TOMM70:SARS-CoV-2 9b [mitochondrial outer membrane] (active unit: 9b homodimer)
Where:
  HSP90:TBK1:IRF3 = complex of IRF3, HSP90 dimer, TBK1
  HSP90 dimer = any of HSP90, HSP90 homodimer
  HSP90 = complex of 2 HSP90AA1(2-732)
  HSP90 homodimer = complex of 2 HSP90AB1(2-724)
  MAVS:TOMM70 = complex of MAVS, TOMM70
  MAVS:TOMM70:HSP90:TBK1:IRF3 = complex of HSP90:TBK1:IRF3, MAVS:TOMM70
References, PMID: 16394098, 33019591, 21771790, 29125880, 21781956, 12526792, 20628368, 16125763, 16153868, 16127453, 17468758, 27402847, 32728199, 24866464, 20955164, 23951545, 25609812
Follows, from another pathway: HSP90 binds TBK1 and IRF3; MAVS binds TOMM70

22. SARS-CoV-2 nsp13 binds TBK1
Viral infection and stimulation of some pattern-recognition receptors such as the toll-like receptor 3 (TLR3) in the endosomes or the RIG-I-like receptors in the cytosol leads to the activation of the IKK-related TANK binding kinase 1 (TBK1). TBK1 in turn phosphorylates the interferon regulatory factor 3 (IRF3/7). The phosphorylated IRF3 forms a dimer and translocates to the nucleus, activating the transcription of type I IFN (IFN-I) genes (Tu D et al. 2013). Non-structural protein 13 (nsp13) originated from severe acute respiratory syndrome coronavirus 2 (SARS-CoV-2) was found to interact with TBK1 in human embryonic kidney 293 (HEK293) cells, that were co-transfected with plasmids expressing TBK1 and tagged nsp13 (Xia H et al. 2020; Gordon DE et al. 2020). Viral nsp13 antagonized IFN-I production in HEK293 cells by binding to TBK1 and suppressing phosphorylation of TBK1 (Xia H et al. 2020; Vazquez et al, 2021).
Inputs: Helicase (rep)(5325-5925) + TBK1
Outputs: TBK1:pp1ab-nsp13
Compartment: cytosol
Where:
  TBK1:pp1ab-nsp13 = complex of Helicase (rep)(5325-5925), TBK1
References, PMID: 32353859, 34166398, 32979938, 23453972
Follows, from another pathway: 3CLp cleaves pp1ab

23. TBK1, IKBKE are autophosphorylated at Ser172
Viral nucleic acids are sensed by cellular pattern-recognition receptors (PRRs), such as RIG-I-like receptors (RLR). RLRs activate the adaptor protein called mitochondrial antiviral-signaling protein (MAVS). MAVS recruits TBK1 (tumor necrosis factor (TNF) receptor-associated factor (TRAF) family member-associated NF-κB activator (TANK)-binding kinase 1) and/or its close homolog inhibitor-kappa-B kinase (IKK) epsilon (IKKε or IKBKE) via TRAFs (Fitzgerald KA et al. 2003; Fang R et al. 2017). The enzymatic activity of TBK1/IKBKE is initiated by phosphorylation at Ser172 located in the T loop of the TBK1 and IKKε kinase domains, which is essential for the enhancement of kinase activity (Shimada T et al. 1999; Kishore N et al. 2002; Ma X et al. 2012; Gu L et al. 2013). TBK1 forms a homodimer (Larabi A et al. 2013; Tu D et al. 2013) and structural studies suggest that dimerization of TBK1 precludes autophosphorylation and activation in cis (Larabi A et al. 2013). IKBKE is also a dimer (Nakatsu Y et al. 2014). Other kinases such as IKKs were also implicated in TBK1/IKBKE activation (Fang R et al. 2017). Further, K63-linked polyubiquitination on Lys30 and Lys401 enhanced TBK1/IKBKe activation in HEK293 cells (Tu D et al. 2013; Zhou AY et al. 2013).
Activated TBK1 and IKBKE (IKKε) in turn trigger phosphorylation of interferon regulatory factor 3 (IRF3) and IRF7 and subsequent expression of type I interferons (IFNs; IFN-α/β). Type I IFNs can induce the expression of numerous antiviral genes called interferon-stimulated genes (ISGs).
Many viruses have evolved numerous mechanisms to evade antiviral action of type I IFNs by acting at the level of the TBK1/IKBKE kinases. For example, nonstructural protein 13 (nsp13) of severe acute respiratory syndrome coronavirus type 2 (SARS-CoV-2) binds and blocks TBK1 phosphorylation, while nsp6 binds TBK1 to suppress TBK1-mediated phosphorylation of IRF3 (Xia H et al. 2020). SARS-CoV-2 membrane protein M interacts with MAVS and TBK1 thus preventing the formation of MAVS signalosome (Zheng Y et al. 2020).
Inputs: dsRNA:RIG-1/MDA5:IPS-1:Ub-TRAF3:2xTBK1/IKKi [mitochondrial outer membrane] + ATP [cytosol]
Outputs: dsRNA:RIG-1/MDA5:IPS-1:Ub-TRAF3:2x(TBK1/IKBKE) [mitochondrial outer membrane] + ADP [cytosol]
Catalyst: dsRNA:RIG-1/MDA5:IPS-1:Ub-TRAF3:2xTBK1/IKKi [mitochondrial outer membrane], protein serine/threonine kinase activity (active unit: TBK1:TBK1, IKBKE:IKBKE) (EC 2.7.11.-)
Negative regulators: TBK1:pp1ab-nsp13 [cytosol] (active unit: Helicase (rep)(5325-5925))
Where:
  dsRNA:RIG-1/MDA5:IPS-1:Ub-TRAF3:2xTBK1/IKKi = complex of TBK1:TBK1, IKBKE:IKBKE, viral dsRNA:IFIH1, viral dsRNA:K63polyUb-DDX58:MAVS:K63polyUb-TRAF3
  TBK1:TBK1, IKBKE:IKBKE = any of TBK1:TBK1, IKBKE:IKBKE
  TBK1:TBK1 = complex of 2 TBK1
  IKBKE:IKBKE = complex of 2 IKBKE
  dsRNA:RIG-1/MDA5:IPS-1:Ub-TRAF3:2x(TBK1/IKBKE) = complex of viral dsRNA:IFIH1, viral dsRNA:K63polyUb-DDX58:MAVS:K63polyUb-TRAF3, activated TBK1, IKBKE homodimers
  activated TBK1, IKBKE homodimers = any of p-S172-IKBKE homodimer, p-S172-TBK1 homodimer
  p-S172-IKBKE homodimer = complex of 2 p-S172-IKBKE
  p-S172-IKBKE: with O-phospho-L-serine at 172
  p-S172-TBK1 homodimer = complex of 2 p-S172-TBK1
  p-S172-TBK1: with O-phospho-L-serine at 172
References, PMID: 10421793, 24722368, 23453969, 22619329, 23478265, 33372174, 32979938, 12692549, 23453972, 11839743, 23453971, 29125880
Follows, from another pathway: TBK1 or IKBKE forms homodimers

24. SARS-CoV-2 N protein binds STAT1, STAT2
Type I interferon (IFN-I) immune signaling is dampened in COVID-19, and the SARS-CoV-2 nucleocapsid (N) protein produces this effect (Li et al, 2020; Oh & Shin, 2021). Specifically, N binds to both STAT1 and STAT2, prevents their phosphorylation, and suppresses their nuclear translocation induced by IFN. The N-terminal 1-361 amino acids of SARS-CoV-2 N protein are sufficient for its IFN-I antagonizing activity (Mu et al, 2020).
Inputs: N dimer + STAT1,STAT2
Outputs: STAT1,STAT2:N
Compartment: cytosol
Where:
  STAT1,STAT2 = any of STAT1, STAT2
  STAT1,STAT2:N = complex of N dimer, STAT1,STAT2
References, PMID: 33801464, 32953130, 32589897
Follows, from another pathway: Dimerisation of nucleoprotein

25. Phosphorylation of STAT1
Phosphotyrosine on STAT2 acts as docking site for STAT1 molecules. STAT1 binds to phosphorylated STAT2 and this is followed by STAT1 phosphorylation on tyrosine residue 701 (Y701). These STATs recruited to the phosporylated IFNAR1 form two distinct transcriptional activator complexes, namely, IFN-alpha-activated factor (AAF) and IFN-stimulated gene factor 3 (ISGF3). AAF is a homodimer of STAT1, whereas ISGF3 is a heterotrimeric complex of STAT1, STAT2 and IRF9 (also known as p48 or ISGF3gamma) (Honda et al. 2005).
Protein tyrosine phosphatases SHP-1 and SHP-2 dephosphorylate JAK1 and STAT1 and suppress their signaling.
SARS-CoV-2 nucleoprotein (N) binds to both STAT1 and STAT2, prevents their phosphorylation, and suppresses their nuclear translocation induced by IFN (Mu J et al. 2020).
Inputs: STAT1 alpha/beta [cytosol] + IFNA/B:IFNAR2:p-JAK1:STAT2:p-IFNAR1:p-TYK2:p-STAT2 [plasma membrane] + ATP [cytosol]
Outputs: ADP [cytosol] + IFNA/B:IFNAR2:p-JAK1:STAT2:p-IFNAR1:p-TYK2:p-STAT2:p-STAT1 [plasma membrane]
Catalyst: IFNA/B:IFNAR2:p-JAK1:STAT2:p-IFNAR1:p-TYK2:p-STAT2 [plasma membrane], protein tyrosine kinase activity (active unit: p-JAK1 {O4'-phospho-L-tyrosine}) (EC 2.7.10.2)
Negative regulators: STAT1,STAT2:N [cytosol] (active unit: N dimer) | SHP1,SHP2 [cytosol]
Where:
  STAT1 alpha/beta = any of STAT1-1, STAT1-2
  IFNA/B:IFNAR2:p-JAK1:STAT2:p-IFNAR1:p-TYK2:p-STAT2 = complex of IFNAR2:p-JAK1:STAT2, p-STAT2:p-IFNAR1:p-TYK2, IFNA/B
  IFNAR2:p-JAK1:STAT2 = complex of p-JAK1 {O4'-phospho-L-tyrosine}, STAT2, IFNAR2-2
  p-STAT2:p-IFNAR1:p-TYK2 = complex of p-TYK2 {O4'-phospho-L-tyrosine at 1055, O4'-phospho-L-tyrosine at 1054}, p-IFNAR1, p-STAT2
  p-IFNAR1: with O4'-phospho-L-tyrosine at 466, O4'-phospho-L-tyrosine at 481
  p-STAT2: with O4'-phospho-L-tyrosine at 690
  IFNA/B = any of IFNA, IFNB1
  IFNA = any of IFNA10, IFNA14, IFNA16, IFNA17, IFNA2, IFNA21, IFNA4, IFNA5, IFNA6, IFNA7, IFNA8, IFNA1
  IFNA/B:IFNAR2:p-JAK1:STAT2:p-IFNAR1:p-TYK2:p-STAT2:p-STAT1 = complex of IFNAR2:p-JAK1:STAT2, IFNA/B, p-STAT2:p-STAT1:p-IFNAR1:p-TYK2
  p-STAT2:p-STAT1:p-IFNAR1:p-TYK2 = complex of p-STAT2:p-STAT1, p-TYK2 {O4'-phospho-L-tyrosine at 1055, O4'-phospho-L-tyrosine at 1054}, p-IFNAR1
  p-STAT2:p-STAT1 = complex of p-STAT1, p-STAT2
  p-STAT1 = any of p-STAT1-alpha {O4'-phospho-L-tyrosine at 701}, p-STAT1-beta
  p-STAT1-beta: with O4'-phospho-L-tyrosine at 701
  SHP1,SHP2 = any of PTPN6, PTPN11
References, PMID: 32953130, 8232552, 10982844, 16214811
Follows, from another pathway: Phosphorylation of STAT2
Leads on, in another pathway, to: Dephosphorylation of STAT1 by SHP2; Release of p-STAT2:p-STAT1 dimer

26. SARS-CoV-2 8 binds IL17RA
Elevated plasma level of interleukin-17 (IL17) has been reported in COVID-19 patients (reviewed in Shibabaw T 2020). Analysis of RNA-seq data from SARS-CoV-2 infection of different cells such as normal human bronchial epithelial (NHBE) cells, human lung carcinoma A549 cells, primary human airway epithelial (pHAE) cultures, cardiomyocytes and liver organoids and compared with other lung pathogenic infections revealed that SARS-CoV-2 infection strongly activated IL-17 signaling pathway compared with other respiratory viruses (Hasan MZ et al. 2021). Further, knockdown of IL17 receptor A (IL17RA) led to a decreased replication of SARS-CoV-2 in ACE2-expressing human alveolar basal epithelial A549 cells. Open reading frame 8 (ORF8 or 8) protein of SARS-CoV-2 has been implicated in the regulation of IL17 signaling pathway (Gordon DE et al. 2020; Lin X et al. 2021). Co-immunoprecipitation assay showed interaction between SARS-CoV-2 8 and human IL17RA upon co-expression of tagged proteins in human embryonic kidney 293T (HEK293T) cells (Lin X et al. 2021). Glutathione s-transferase (gst) pull-down assay confirmed the direct interaction of viral 8 and IL17RA in vitro. Further, 8 (ORF8) interacted with endogenous IL17RA in ORF8-expressing HEK293T cells (Gordon DE et al. 2020) and in mouse peritoneal macrophages upon stimulation with His-tagged viral 8 (Lin X et al. 2021). This interaction is dependent on the functional domain fnIII_D2 of IL17RA (Lin X et al. 2021). Blocking IL17RA with an antibody reduced IL17 mediated inflammation in lung and liver in SARS-CoV2 ORF8 pseudovirus infected mice (Lin X et al. 2021). Further, infection with SARS-CoV-2 bearing a 382-nucleotide deletion in 8 produced lower concentrations of pro-inflammatory cytokines and chemokines in patients indicating an important role of viral 8 in the modulation of host antiviral response (Young BE et al. 2020). Cellular localization studies of expressed viral 8 in HeLa cells (Gordon DE et al. 2020) or in HEK293T cells (Zhang Y et al. 2021) in combination with enrichment analysis of SARS-CoV-2 8-interacting proteins (Gordon DE et al. 2020) revealed that the viral 8 protein localized in the endoplasmic reticulum (ER) and the lysosome. Patients with COVID-19 produce strong antibody response to SARS-CoV-2 8 suggesting that viral 8 is also secreted into the extracellular space (Hachim A et al. 2020). These data suggest that secreted SARS-CoV-2 8 binds to IL17RA and activates IL17 signaling pathway leading to an increased secretion of cytokines/chemokines thus contributing to cytokine storm during SARS-CoV-2 infection. Furthermore, SARS-CoV-2-host interactome and proteomics studies identified various human proteins as ORF8 binding partners (Gordon DE et al. 2020; Stukalov A et al. 2021), including factors involved in the TGF-β signalling pathway and components of the coagulation pathway such as FGA, PLAU, PLAT, SERPINE1 (Stukalov A et al. 2021). The contribution of ORF8 to a pro-inflammatory state and modulating coagulation cascade were predicted by in silico interactome appoach (Messina F et al. 2021). These data further support the functional importance of 8 (ORF8) in modulation of host immune responses.
This Reactome event shows binding of SARS-CoV-2 8 to IL17RA.
Inputs: 8 homodimer [extracellular region] + IL17RA [plasma membrane]
Outputs: 8:IL17RA [plasma membrane]
Where:
  8 homodimer = complex of 2 8
  8:IL17RA = complex of 8 homodimer, IL17RA
References, PMID: 33723527, 34385425, 32822564, 32353859, 34413339, 33845483, 33116747, 33060197, 34021074, 32807944

27. IL17RA and IL17RC bind IL17A dimer,IL17F dimer,IL17A:IL17F
The Interleukin-17 receptor A/C complex is a dimer of Interleukin-17 receptor A (IL17RA) and Interleukin-17 receptor C (IL17RC). It binds interleukin-17A (IL17A) dimers, IL17F dimers and IL17A:IL17F heterodimers (IL17A:IL17F) (Yao et al. 1995, Toy et al. 2006). IL17A and IL17F homodimers tend to disfavor binding of a second molecule of IL17RA to the receptor/ligand complex (Liu et al. 2013). Engagement of IL17RA or IL17RC by IL17A or IL17F brings about an allosteric 'preference' for the second receptor-binding site to engage a different receptor to form a heterodimeric receptor complex (Ely et al. 2003) This is a Black Box event because the order of receptor binding is unclear.
Secreted SARS-CoV-2 ORF8 (8) binds to IL17RA and activates IL17 signaling pathway leading to an increased secretion of cytokines/chemokines thus contributing to cytokine storm during SARS-CoV-2 infection (Lin X et al. 2021).
Inputs: IL17RC [plasma membrane] + IL17RA [plasma membrane] + IL17RA:IL17RC ligands [extracellular region]
Outputs: IL17RA:IL17RC:IL17A dimer,L17F dimer,IL17A:IL17F [plasma membrane]
Activated by: 8:IL17RA [plasma membrane] (active unit: 8 homodimer)
Where:
  IL17RA:IL17RC ligands = any of 2xIL17A, 2xIL17F, IL17A:IL17F
  2xIL17A = complex of 2 IL17A
  2xIL17F = complex of 2 IL17F
  IL17A:IL17F = complex of IL17A, IL17F
  IL17RA:IL17RC:IL17A dimer,L17F dimer,IL17A:IL17F = complex of IL17RC, IL17RA, IL17RA:IL17RC ligands
References, PMID: 8777726, 33723527, 16785495, 23695682, 19838198, 16397230, 11574464

28. SARS-CoV-2 3a binds to STING
STING is a facilitator of innate immune signaling that acts as a sensor of cytosolic DNA from bacteria and viruses and promotes the production of type I interferon. RNA viral infection can also lead to the activation of STING through viral–cellular membrane fusion and viral infection-induced mitochondrial damage. SARS-CoV-2 ORF3a (3a) has the ability to specifically antagonize the immune activation induced by cGAS-STING by binding to STING and selectively suppressing cGAS-STING-mediated downstream signaling (Rui et al, 2021).
Inputs: MITA (STING1)(1-379) [endoplasmic reticulum membrane] + O-glycosyl 3a tetramer [endoplasmic reticulum-Golgi intermediate compartment membrane]
Outputs: STING:O-glycosyl 3a tetramer [endoplasmic reticulum-Golgi intermediate compartment membrane]
Where:
  O-glycosyl 3a tetramer = complex of 4 O-glycosyl 3a
  O-glycosyl 3a: with O-glycosyl-L-threonine
  STING:O-glycosyl 3a tetramer = complex of MITA (STING1)(1-379), O-glycosyl 3a tetramer
References, PMID: 33723219
Follows, from another pathway: O-glycosylation of 3a is terminated

29. TLR2:TLR1 binds SARS-CoV-2 E pentamer
Toll-like receptor 2 (TLR2) forms heterodimers with TLR1 and TLR6 to sense bacterial components such as lipoproteins or lipoteichoic acids. TLR2 has been also reported to respond to viral infections caused by herpes simplex virus (HSV) (Leoni V et al. 2012), measles virus (Bieback K et al. 2002), Dengue virus (Chen J et al. 2015) and SARS-CoV-2 (Zheng M et al. 2021; Khan S et al. 2021; reviewed in Zhou R et al. 2021). The expression of TLR2, TLR4 and the adaptor protein MyD88 were increased in patients with severe and critical COVID-19 (Desterke C et al. 2020; Zheng M et al. 2021). Similar results were observed for expression levels of TLR1, TLR4, TLR5, TLR8 and TLR9 (Zheng M et al. 2021). Further, inhibition of TLR2 signaling by the specific TLR2 inhibitor oxPAPC reduced secretion of TNF-α, IFN-γ, IL-1α, IL-6, CXCL10, MCP-1, G-CSF and CCL3 in SARS-CoV-2-infected human peripheral blood mononuclear (PBMCs) cells (Zheng M et al. 2021). Similarly, in SARS-CoV-2–infected mice, treatment with TLR2 inhibitor decreased amounts of pro-inflammatory cytokines IL-6, CXCL10 and MCP-1 and increased survival of the infected mice (Zheng M et al. 2021). In bronchoalveolar lavage fluids (BALF) of COVID-19 patients, the expression of TLR2 and TLR4 is correlated with disease severity: TLR2 expression increases with disease severity, especially in the CD14-CD16 cell populations, whereas TLR4 induction is less dramatic (Desterke C et al. 2020). Further, intra-nasal administration of the TLR2:TLR6 agonist reduces levels of viral RNA in the nose and throat in a SARS-CoV-2 ferret infection model (Proud PC et al. 2021). These data suggest that SARS-CoV-2 infection is sensed by TLR2 (reviewed in Sariol A & Perlman S 2021). SARS-CoV-2 spike (S) and envelope (E) proteins were reported to activate the TLR2 signaling pathway leading to the production of inflammatory cytokines in human and mouse cells (Zheng M et al. 2021; Khan S et al. 2021). As the components of the S3:M:E:encapsidated SARS coronavirus genomic RNA:7a:O-glycosyl 3a tetramer complex, both S and E are embedded in the virion membrane. Viral E can oligomerize to form pentamers. Viral E co-immunoprecipitated with TLR2 from lysates of human embryonic kidney 293T (HEK293T) cells after incubation of purified E protein from SARS-CoV-2 with overexpressed human TLR2 (Zheng M et al. 2021). This interaction is thought to induces TLR2-driven inflammation in response to SARS-CoV-2 infection (Zheng M et al. 2021). The potential role of TLR2 in the recognition of SARS-CoV-2 S is controversial and needs further studies (Khan S et al. 2021; Shirato K & Kizaki T 2021).
This Reactome event shows binding of TLR2:TLR1 associated with the host cell plasma membrane to SARS-CoV-2 E pentamer which is incorporated into mature virions as a component of the S3:M:E:encapsidated SARS coronavirus genomic RNA: 7a:O-glycosyl 3a tetramer complex.
Inputs: TLR1:TLR2 [plasma membrane] + S3:M:E:encapsidated SARS-CoV-2 genomic RNA: 7a:O-glycosyl 3a tetramer [extracellular region]
Outputs: TLR2:TLR1:E pentamer within mature SARS-CoV-2 virion [plasma membrane]
Where:
  TLR1:TLR2 = complex of TLR2, TLR1
  S3:M:E:encapsidated SARS-CoV-2 genomic RNA: 7a:O-glycosyl 3a tetramer = complex of S3:M lattice:E protein, 7a:O-glycosyl 3a tetramer, encapsidated SARS-CoV-2 genomic RNA
  S3:M lattice:E protein = complex of 75 fully glycosylated Spike trimer, M lattice, 3 Ub-3xPalmC-E pentamer
  fully glycosylated Spike trimer = complex of 3 fully glycosylated Spike
  fully glycosylated Spike: with N4-(N-acetylamino)glucosyl-L-asparagine at 1074, N4-(N-acetylamino)glucosyl-L-asparagine at 122, N4-(N-acetylamino)glucosyl-L-asparagine at 603, N4-(N-acetylamino)glucosyl-L-asparagine at 61, N4-(N-acetylamino)glucosyl-L-asparagine at 709, N4-(N-acetylamino)glucosyl-L-asparagine at 717, N4-(N-acetylamino)glucosyl-L-asparagine at 801, N4-(N-acetylamino)glucosyl-L-asparagine at 234, palmitoylated-L-cysteine, N4-(N-acetylamino)glucosyl-L-asparagine at 1098, N4-(N-acetylamino)glucosyl-L-asparagine at 1134, N4-(N-acetylamino)glucosyl-L-asparagine at 1173, N4-(N-acetylamino)glucosyl-L-asparagine at 149, N4-(N-acetylamino)glucosyl-L-asparagine at 165, N4-(N-acetylamino)glucosyl-L-asparagine at 17, N4-(N-acetylamino)glucosyl-L-asparagine at 282, N4-(N-acetylamino)glucosyl-L-asparagine at 331, N4-(N-acetylamino)glucosyl-L-asparagine at 343, N4-(N-acetylamino)glucosyl-L-asparagine at 616, N4-(N-acetylamino)glucosyl-L-asparagine at 657, N4-(N-acetylamino)glucosyl-L-asparagine at 74, N4-(N-acetylamino)glucosyl-L-asparagine at 1158, N4-(N-acetylamino)glucosyl-L-asparagine at 1194
  M lattice = complex of 600 M(1-221), 600 N-glycan M {N-glycosylated residue at 5}
  Ub-3xPalmC-E pentamer = complex of 5 Ub-3xPalmC-E
  Ub-3xPalmC-E: with palmitoylated-L-cysteine at 40, palmitoylated-L-cysteine at 43, palmitoylated-L-cysteine at 44, ubiquitinylated lysine at 63
  7a:O-glycosyl 3a tetramer = complex of 7a, O-glycosyl 3a tetramer
  encapsidated SARS-CoV-2 genomic RNA = complex of m7G(5')pppAm-capped, polyadenylated SARS-CoV-2 genomic RNA (plus strand) (MN908947.3), 150 N dimer
  m7G(5')pppAm-capped, polyadenylated SARS-CoV-2 genomic RNA (plus strand) (MN908947.3): with 5'-end (N7-methyl 5'-triphospho-guanosine)-(2'-O-methyl-adenosine)(2−) residue at 1, Poly(A) at 29903
  TLR2:TLR1:E pentamer within mature SARS-CoV-2 virion = complex of TLR1:TLR2, S3:M:E:encapsidated SARS-CoV-2 genomic RNA: 7a:O-glycosyl 3a tetramer
References, PMID: 33963333, 34103714, 22496225, 34375002, 33015591, 12163593, 33279857, 33758854, 26226614

30. SARS-CoV-2 M protein binds MAVS
Severe acute respiratory syndrome coronavirus type 2 (SARS-CoV-2) membrane (M) protein is a glycosylated structural protein that localizes to the endoplasmic reticulum (ER) and Golgi and is essential for the assembly of viral particles (Zheng Y et al. 2020; Zhang J. et al. 2020). Ectopic expression of SARS-CoV-2 M protein was found to suppress production of type I and III IFNs in human embryonic kidney 293T cells (HEK293T cells) induced by Sendai virus infection or overexpression of RIG-I (DDX58), MDA5 (IFIH1), MAVS, TBK1 and IKKε (IKBKE) proteins (Zheng Y et al. 2020; Sui L et al. 2021). The inhibitory effect of viral M on the production of type I and III IFNs was also observed in human alveolar basal epithelial (A549) cells (Zheng Y et al. 2020). Co-immunoprecipitation experiments showed interactions between SARS-CoV-2 M and human MAVS, DDX58, IFIH1 and TBK1 in HEK293 cells expressing viral M and RLR signaling molecules (Zheng Y et al. 2020). Binding of viral M to RLR-signaling molecules affected the formation of DDX58:MAVS, MAVS:TBK1, and TRAF3:TBK1 complexes (Zheng Y et al. 2020). The viral M was also found to bind IFIH1, TRAF3, TBK1 and IKBKE, but not DDX58 (Sui L et al. 2021). In addition, the interaction of viral M with TBK1 induced ubiquitin-mediated degradation of TBK1 thus inhibiting IRF3 activation in HEK293T cells (Sui L et al. 2021). Another study reported that SARS-CoV-2 M binds only MAVS, but not DDX58, IFIH1 or TBK1, impairing aggregation of MAVS and recruitment of downstream TRAF3, TBK1 and IRF3 (Fu YZ et al. 2021). Overall, the data suggest that SARS-CoV-2 M protein inhibits MAVS-mediated production of type I and III IFNs by preventing the formation of the MAVS signalosome complex containing DDX58 or IFIH1, MAVS, TRAF3, and TBK1/IKBKE (Zheng Y et al. 2020; Fu YZ et al. 2021; Sui L et al. 2021). However, further studies are needed to clarify the interaction partners of SARS-CoV-2 M downstream of the DDX58/IFIH1:MAVS antiviral signaling axis.
This Reactome event shows binding of the ER-localized SARS-CoV-2 M protein to mitochondrial MAVS assuming that this interaction occurs at the mitochondria-associated ER membranes (MAMs).
Inputs: M(1-221) [endoplasmic reticulum membrane] + MAVS [mitochondrial outer membrane]
Outputs: M:MAVS [endoplasmic reticulum membrane]
Where:
  M:MAVS = complex of M(1-221), MAVS
References, PMID: 33110251, 33203855, 33372174, 34084167

31. SARS-CoV-2 N binds DDX58
Antiviral innate immune response receptor RIG-I (also known as retinoic acid-inducible gene I protein RIG-1 or DExD/H-box helicase 58, DDX58) directly recognizes and binds to viral 5′-PPP RNA and short dsRNA through its helicase and repressor domain (Kato H et al. 2006). DDX58 activates downstream signaling cascade leading to the production of type I interferons (IFN) and proinflammatory cytokines. Type I IFN immune signaling has been found to be dampened upon infection with the severe acute respiratory syndrome coronavirus type 2 (SARS-CoV-2) and SARS-CoV-2 nucleocapsid (N) protein was shown to produce this effect (Li et al, 2020; Oh SJ & Shin OK 2021). SARS-CoV-2 N suppressed type I interferon (IFN) production in Sendai virus (SeV)-infected or poly(I:C)-stimulated human embryonic kidney 293T (HEK293T) cells by targeting the DDX58 signaling pathway (Chen K et al. 2020). Similar results were obtained using human alveolar basal epithelial (A549) cells. The viral N protein was found to bind DDX58 in HEK293T cells expressing Flag-DDX58 and pHA-N protein (Chen K et al. 2020). "Moreover, N protein was co-immunoprecipitated with endogenous RIG-I in Hela cells transfected with pHA-N, and the interaction was significantly enhanced upon SeV infection"- Chen K et al. 2020. The viral N protein interacts with the DExD/H domain of DDX58, which has ATPase activity (Chen K et al. 2020). RNA-dependent ATP hydrolysis by DDX58 (RIG-1) is thought to control the ability of DDX58 to discriminate non-self RNA from the cellular self RNA (Louber J et al. 2015; Dickey TH et al. 2019). These data suggest that SARS-CoV-2 N protein suppresses type I IFN production by targeting the ATP-dependent DDX58 signaling pathway (Chen K et al. 2020). In addition, N suppresses DDX58-mediated IFN-production via binding to RING-finger E3 ubiquitin ligase TRIM25 (Oh SJ & Shin OK 2021).
Inputs: DDX58 (RIGI) + N dimer
Outputs: DDX58:N
Compartment: cytosol
Where:
  DDX58:N = complex of DDX58 (RIGI), N dimer
References, PMID: 33801464, 26215161, 32589897, 33396605, 31616790
Follows, from another pathway: Dimerisation of nucleoprotein

32. SARS-CoV-2 3CLpro dimer cleaves NLRP12
SARS-CoV-2 nsp5 protease (3CLpro) specifically cleaves NLRP12 at two sites and decreases its level in SARS-CoV-2 infected cells (Moustaqil et al, 2021). NLRP12 normally modulates the expression of inflammatory cytokines through the regulation of the NFκB and MAPK pathways (Wang et al, 2002). NLRP12 is also involved in adaptive immunity and controls MHC class I expression through a yet ill-defined mechanism (Williams et al, 2003).
Inputs: NLRP12 + 2 H2O
Outputs: NLRP12(1-240) + NLRP12(1-937) + NLRP12(938-1061) + NLRP12(241-1061)
Compartment: cytosol
Catalyst: 3CLp dimer, cysteine-type endopeptidase activity (EC 3.4.22.-)
Where:
  3CLp dimer = complex of 2 nsp5
  nsp5 = any of pp1a-3CL (ORF1ab), pp1ab-nsp5 (rep)
References, PMID: 12019269, 12759408, 33372854
Follows, from another pathway: 3CLp forms a homodimer

33. SARS-CoV-2 3CLpro dimer binds to STING
STING is a facilitator of innate immune signaling that acts as a sensor of cytosolic DNA from bacteria and viruses and promotes the production of type I interferon. RNA viral infection can also lead to the activation of STING through viral–cellular membrane fusion and viral infection-induced mitochondrial damage. SARS-CoV-2 nsp5 protease (3CLpro) has the ability to specifically antagonize the immune activation induced by cGAS-STING in human lung cell line A549 and human Huh-7 cell line, by binding to STING and inhibiting its K63-ubiquitin-mediated modification, leading to mediation of NF-kappaB signaling. Moreover, the recruitment of TBK1 and IKKbeta by STING was inhibited by 3CLpro (Rui et al, 2021).
Inputs: MITA (STING1)(1-379) [endoplasmic reticulum membrane] + 3CLp dimer [cytosol]
Outputs: STING:3CLpro dimer [cytosol]
Where:
  STING:3CLpro dimer = complex of MITA (STING1)(1-379), 3CLp dimer
References, PMID: 33723219
Follows, from another pathway: 3CLp forms a homodimer

Name of the pathway: SARS-CoV-2 activates/modulates innate and adaptive immune responses
Reactome R-HSA-9705671